YxeR - Lactobacillaceae
Lactobacillaceae, RegPrecise 3

Biological process: Antibiotic resistance
Regulator family: TetR
Regulator type: Transcription factor
Regulation mode: repressor
Genomes: Oenococcus oeni PSU-1 (3 genes); Lactobacillus johnsonii NCC 533 (3 genes); Lactobacillus acidophilus NCFM (3 genes); Pediococcus pentosaceus ATCC 25745 (3 genes); Lactobacillus delbrueckii subsp. bulgaricus ATCC BAA-365 (3 genes); Lactobacillus casei ATCC 334 (3 genes); Lactobacillus fermentum IFO 3956 (3 genes); Lactobacillus brevis ATCC 367 (3 genes); Lactobacillus helveticus DPC 4571 (3 genes); Lactobacillus reuteri JCM 1112 (3 genes); Lactobacillus rhamnosus GG (3 genes)
Most common sites: ATGTTGACACGGTGTCACTTT, AAATTGACGCCGTGTCACCAT, TTAGTGACGTGGTGTCACTTA, AAAGTGACACAGTGTCACAAG, TTATTGACAACTCGTCACAAT, ATTTTGACACGGTGTCACTTT

Regulated gene orthologs, most conserved first:
- yxeR (Predicted antibiotic resistance transcriptional reguator, TetR family): 11 of 11 genomes (OEOE_0733, LJ0539, LBA1840, PEPE_0017, LBUL_1914, LSEI_0394, LAF_1826, LVIS_2199, lhv_1880, LAR_1741, LGG_00488)
- yxeA (Predicted antimicrobial peptide transporter, permease protein): 11 of 11 genomes (OEOE_0734, LJ0540, LBA1839, PEPE_0018, LBUL_1913, LSEI_0395, LAF_1825, LVIS_2198, lhv_1879, LAR_1740, LGG_00489)
- yxeB (Predicted antimicrobial peptide transporter, ATP-binding protein): 11 of 11 genomes (OEOE_0735, LJ0541, LBA1838, PEPE_0019, LBUL_1912, LSEI_0396, LAF_1824, LVIS_2197, lhv_1878, LAR_1739, LGG_00490)
